A drug

[Properties]
- Formula: C26H28N6O4S
- Exact mass: 520.1893
- Mol weight: 520.61

[Efficacy]
- Antiglaucoma, Prostaglandin E2 receptor agonist

[Diseases]
- Open-angle glaucoma

[Targets]
- PTGER2

[Pathways of the targets]
- Neuroactive ligand-receptor interaction (hsa04080)

[Metabolism]
- Enzyme: CES1

[Class]
- Ophthalmic agent
- DG03201  Intraocular pressure lowering agent
- Metabolizing enzyme substrate
- DG02970  CES substrate
- DG03241  CES1 substrate

Name of this drug: Omidenepag isopropyl (JAN)
KEGG drug D10966
Also called: Eybelis (TN); Omlonti (TN)

[Classification]
- Anatomical Therapeutic Chemical (ATC) classification > S SENSORY ORGANS > S01 OPHTHALMOLOGICALS > S01E ANTIGLAUCOMA PREPARATIONS AND MIOTICS > S01EX Other antiglaucoma preparations > S01EX06 Omidenepag
- Therapeutic category of drugs in Japan > 1  Agents affecting nervous system and sensory organs > 13  Agents affecting sensory organs > 131  Ophthalmic agents > 1319  Others
- Drug groups > Ophthalmic agent > DG03201  Intraocular pressure lowering agent > DG02831  Omidenepag
- Drug groups > Metabolizing enzyme substrate > DG02970  CES substrate > DG03241  CES1 substrate > DG02831  Omidenepag
- Drug classes > Ophthalmic agent > DG03201  Intraocular pressure lowering agent
- Target-based classification of drugs > G Protein-coupled receptors > Rhodopsin family > Prostaglandin > PTGER2
- New drug approvals in the USA [br08319.html] > New molecular entities and new therapeutic biological products
- New drug approvals in Japan [br08318.html] > Drugs with new active ingredients
- New drug approvals in the USA, Europe and Japan [br08328.html] > Approval dates by FDA, EMA and PMDA
- Drug metabolizing enzymes and transporters [br08309.html] > Drug metabolizing enzymes

[Comment]
- Therapeutic category: 1319
- ATC code: S01EX06
- Chemical structure group: DG02831
- Product (DG02831): D10966<JP/US>

[Cross-references]
- CAS: 1187451-19-9
- PubChem: 342581815
